# ZNF134 (zinc finger protein 134)

Organism: Homo sapiens
Source: HTRIdb
Content: experimentally verified transcription factor binding to human genes, grouped by technique and paper

Chromatin Immunoprecipitation, PMID 19340300 (1):
- CDKN2A (cyclin dependent kinase inhibitor 2A)
